The nicotinamide adenine dinucleotide (NAD) biosynthetic pathways in mammals
Targeting Nicotinamide Phosphoribosyltransferase as a Potential Therapeutic Strategy to Restore Adult Neurogenesis. Shu‐Na Wang, et al. CNS Neurosci Ther. 2016 Jun;22(6):431-439. PMC6492912, F1

The nicotinamide adenine dinucleotide (NAD) biosynthetic pathways in mammals. There are two ways to maintain the cellular levels of NAD in mammals: the de novo pathway from tryptophan and the salvage pathway from NAM, NR, and NA with different catalyzing enzymes. NAMPT, the rate‐limiting enzyme of NAD synthesis in the salvage pathway, can be bound and upregulated by the two major circadian regulators, BMAL1 and CLOCK, acting synergistically with SIRT1 , , , , , , , , , , , . BMAL1, aryl hydrocarbon receptor translocator‐like protein 1; CLOCK, circadian locomotor output cycles protein kaput; NA, nicotinic acid; NAD, nicotinamide adenine dinucleotide; NAM, nicotinamide; NAMN, nicotinic acid mononucleotide; NAMPT, nicotinamide phosphoribosyltransferase; NAPRT, nicotinic acid phosphoribosyltransferase; NMN, nicotinamide mononucleotide; NMNAT, nicotinamide mononucleotide adenylyltransferase; NR, nicotinamide riboside; NRK, nicotinamide ribose kinase; PARPs, poly‐ADP‐ribose polymerases; QAPRT, quinolinate phosphoribosyltransferase; SIRTs, sirtuins.

Candidate Homo sapiens genes, from OCR of the figure and alias matching: NRK, BMAL1, CLOCK, CD38, NAPRT, NAMPT
